EC 3.2.1.22: alpha-galactosidase (BRENDA) (part 9 of 19)
Reaction: Hydrolysis of terminal, non-reducing alpha-D-galactose residues in alpha-D-galactosides, including galactose oligosaccharides, galactomannans and galactolipids

KM (continued):
- 1.55 mM for 4-methylumbelliferyl-alpha-D-galactopyranoside; Homo sapiens [Kusiak 1978a]
- 1.55 mM for p-nitrophenyl alpha-D-galactopyranoside (enzyme form P1); Glycine max [Guimaraes 2001]
- 1.57 mM for m-nitrophenyl alpha-D-galactoside; Prunus dulcis [Dey 1972]
- 1.6 mM for raffinose (alpha-galactosidase II2); Vigna unguiculata [Alani 1989]
- 1.61 mM for raffinose (at 55°C, in 50 mM citrate buffer (pH 4.2)); Thermomyces lanuginosus [Rezessy-Szabo 2007a]
- 1.61 mM for raffinose (pH not specified in the publication, temperature not specified in the publication); Thermomyces lanuginosus [Rezessy-Szabo 2007b]
- 1.7 mM for melibiose (30°C, pH 5.8); Spodoptera frugiperda [Grossmann 2001]
- 1.75 mM for melibiose (37°C); Fusarium sp. [Cao 2009a]
- 1.8 mM for 4-methylumbelliferyl-alpha-D-galactoside (mutant enzyme Q279E, in 0.1 M sodium citrate buffer (pH 4.6) at 37°C); Homo sapiens [Ishii 2007]
- 1.8 mM for 6-bromo-2-naphthyl alpha-D-galactoside (alpha-galactosidase I); Vicia faba [Dey 1972]
- 1.8 mM for raffinose (alpha-galactosidase I); Solanum lycopersicum [Pressey 1984]
- 1.8 mM for stachyose; Trichoderma reesei [Zeilinger 1993]
- 1.89 mM for p-nitrophenyl alpha-D-galactopyranoside; Aspergillus flavipes [Ozsoy 2003]
- 1.9 mM for 4-methylumbelliferyl-alpha-D-galactoside (mutant enzyme R301Q, in 0.1 M sodium citrate buffer (pH 4.6) at 37°C); Homo sapiens [Ishii 2007]
- 1.92 mM for melibiose (pH 5, 40°C); Aspergillus terreus [Ferreira 2011]
- 10 mM for m-nitrophenyl alpha-D-galactoside (alpha-galactosidase I); Vicia faba [Dey 1972]
- 10 mM for stachyose (larger form); Cucumis sativus [Smart 1980]
- 10.8 mM for stachyose (pH 5.0, 55°C, intracellular enzyme); Debaryomyces hansenii [Viana 2009]
- 10.9 mM for methyl alpha-D-galactoside; Prunus dulcis [Dey 1972]
- 10.94 mM for stachyose (pH 5, 40°C); Aspergillus terreus [Ferreira 2011]
- 105 mM for raffinose (pH 7.5, temperature not specified in the publication); Arabidopsis thaliana [Peters 2010]
- 11 mM for stachyose (alpha-galactosidase I); Vigna unguiculata [Alani 1989]
- 11.2 mM for melibiose (wild-type, pH 7.4, 30°C); Saccharomyces cerevisiae [Fernandez-Leiro 2010b]
- 11.3 mM for raffinose (50°C, pH 4.5); Thermomyces lanuginosus [Puchart 2000]
- 11.8 mM for raffinose; Stachys affinis [Ueno 1980]
- 12 mM for melibiose; Geobacillus stearothermophilus [Fridjonsson 1999]
- 12 mM for melibiose (pH 5, 37°C); Aspergillus nidulans [Nakai 2010]
- 12 mM for p-nitrophenyl alpha-D-galactopyranoside (30°C, pH 5.8); Spodoptera frugiperda [Grossmann 2001]
- 12.5 mM for p-nitrophenyl beta-L-arabinoside (alpha-galactosidase II); Vicia faba [Dey 1972]
- 12.5 mM for raffinose; Prunus dulcis [Dey 1972]
- 12.58 mM for melibiose (pH 5.5, 45°C); Flavobacterium sp. [Zhou 2010]
- 12.6 mM for raffinose; Micrococcus sp. [Akiba 1976]
- 13 mM for stachyose; Saccharum officinarum [Chinen 1981]
- 14.3 mM for methyl alpha-D-galactoside (alpha-galactosidase II); Vicia faba [Dey 1972]
- 14.3 mM for p-nitrophenyl beta-L-arabinoside (alpha-galactosidase I); Vicia faba [Dey 1972]
- 14.76 mM for stachyose (pH 5.5, 45°C); Flavobacterium sp. [Zhou 2010]
- 15 mM for raffinose (pH 5, 37°C); Aspergillus nidulans [Nakai 2010]
- 15 mM for stachyose (alpha-galactosidase II1); Vigna unguiculata [Alani 1989]
- 15.11 mM for melibiose (pH 7, 98°C); Thermotoga neapolitana [Miller 2001]
- 16.3 mM for 4-methylumbelliferyl-alpha-D-galactoside (mutant enzyme E59K, in 0.1 M sodium citrate buffer (pH 4.6) at 37°C); Homo sapiens [Ishii 2007]
- 16.9 mM for melibiose (pH 4.5, 50°C); Rhizomucor miehei [Katrolia 2012]
- 17.4 mM for raffinose; Geobacillus stearothermophilus [Fridjonsson 1999]
- 18 mM for raffinose (at 37°C, pH 8.6); Oryza sativa [Lee 2009]
- 19 mM for melibiose (alpha-galactosidase I); Geobacillus stearothermophilus [Pederson 1980]
- 2 mM for 4-methylumbelliferyl-alpha-D-galactoside (mutant enzyme R356W, in 0.1 M sodium citrate buffer (pH 4.6) at 37°C); Homo sapiens [Ishii 2007]
- 2 mM for alpha-phenylgalactoside (alpha-galactosidase I); Coffea sp. [Courtois 1966]
- 2 mM for digalactosyl diacylglycerol (at 37°C, pH 8.6); Oryza sativa [Lee 2009]
- 2 mM for m-cresyl alpha-D-galactoside (alpha-galactosidase II); Vicia faba [Dey 1972]
- 2 mM for m-nitrophenyl alpha-D-galactoside; Cucurbita pepo [Gaudreault 1983]
- 2 mM for melibiose; Corynebacterium murisepticum [Nadkarni 1992]
- 2-3 mM for raffinose (pH 5.0, 40°C); Penicillium canescens [Sinitsyna 2008]
- 2.1 mM for raffinose; Thermotoga maritima [Liebl 1998]
- 2.1 mM for raffinose (pH 5, 75°C); Thermotoga maritima [Miller 2001]
- 2.12 mM for melibiose (pH 5.0, 55°C, intracellular enzyme); Debaryomyces hansenii [Viana 2009]
- 2.14 mM for melibiose (pH 5.5, 37°C); Bifidobacterium breve [Xiao 2000]
- 2.16 mM for raffinose; Trametes cinnabarina [Ohtakara 1984]
- 2.2 mM for 4-methylumbelliferyl alpha-D-galactoside (wild-type enzyme); Homo sapiens [Kase 2000]
- 2.2 mM for 4-nitrophenyl alpha-D-galactopyranoside (at pH 5.0 and 60°C); Sphingomonas sp. [Zhou 2012]
- 2.2 mM for p-nitrophenyl alpha-D-galactoside (alpha-galactosidase II2); Vigna unguiculata [Alani 1989]
- 2.24 mM for melibiose; Prunus dulcis [Dey 1972]
- 2.27 mM for 2-nitrophenyl alpha-D-galactopyranoside; Phaseolus vulgaris [Dhar 1994]
- 2.3 mM for 4-methylumbelliferyl alpha-D-galactoside (pH 4.6, mutant enzyme E66D); Homo sapiens [Ishii 2000]
- 2.3 mM for 4-methylumbelliferyl alpha-D-galactoside (pH 4.6, wild-type enzyme); Homo sapiens [Ishii 2000]
- 2.3 mM for melibiose (alpha-galactosidase II); Bacteroides ovatus [Gheradini 1985]
- 2.3 mM for o-nitrophenyl alpha-D-galactoside (alpha-galactosidase I); Aspergillus tamarii [Civas 1984b]
- 2.33 mM for melibiose; Escherichia coli [Kawamura 1976]
- 2.4 mM for 4-methylumbelliferyl-alpha-D-galactoside (mutant enzyme M296V, in 0.1 M sodium citrate buffer (pH 4.6) at 37°C); Homo sapiens [Ishii 2007]
- 2.4 mM for melibiose (50°C, pH 4.5); Thermomyces lanuginosus [Puchart 2000]
- 2.4 mM for stachyose (alpha-galactosidase I); Solanum lycopersicum [Pressey 1984]
- 2.47 mM for 4-nitrophenyl-alpha-D-galactopyranoside (pH 5.5, 45°C); Flavobacterium sp. [Zhou 2010]
- 2.5 mM for m-nitrophenyl alpha-D-galactoside (alpha-galactosidase II); Vicia faba [Dey 1972]
- 2.6 mM for 4-methylumbelliferyl-alpha-D-galactoside (mutant enzyme L166V, in 0.1 M sodium citrate buffer (pH 4.6) at 37°C); Homo sapiens [Ishii 2007]
- 2.7 mM for 4-methylumbelliferyl-alpha-D-galactoside (mutant enzyme M296I, in 0.1 M sodium citrate buffer (pH 4.6) at 37°C); Homo sapiens [Ishii 2007]
- 2.7 mM for raffinose (alpha-galactosidase II); Solanum lycopersicum [Pressey 1984]
- 2.8 mM for 4-methylumbelliferyl alpha-D-galactoside (mutant enzyme Q279E and R301Q); Homo sapiens [Kase 2000]
- 2.8 mM for 4-methylumbelliferyl-alpha-D-galactoside (mutant enzyme A20P, in 0.1 M sodium citrate buffer (pH 4.6) at 37°C); Homo sapiens [Ishii 2007]
- 2.8 mM for 4-methylumbelliferyl-alpha-D-galactoside (mutant enzyme N215S, in 0.1 M sodium citrate buffer (pH 4.6) at 37°C); Homo sapiens [Ishii 2007]
- 2.8 mM for 4-methylumbelliferyl-alpha-D-galactoside (wild type enzyme, in 0.1 M sodium citrate buffer (pH 4.6) at 37°C); Homo sapiens [Ishii 2007]
- 2.9 mM for 4-methylumbelliferyl alpha-D-galactopyranoside; Homo sapiens [Dean 1979c]
- 2.9 mM for 4-methylumbelliferyl alpha-D-galactopyranoside (alpha-galactosidase A); Homo sapiens [Dean 1979a]
- 2.9 mM for p-nitrophenyl alpha-D-galactopyranoside (in 0.1 M McIlvaine buffer (pH 4.8) at 37°C); Rhizopus sp. [Cao 2007]
- 20.1 mM for raffinose (immobilized enzyme, at pH 5.0 and 40°C); Debaryomyces hansenii [Baffa Junior 2018]
- 20.14 mM for melibiose (pH 5, 40°C); Aspergillus terreus [Ferreira 2011]
- 20.8 mM for melibiose (alpha-galactosidase I); Bacteroides ovatus [Gheradini 1985]
- 200 mM for raffinose (wild type enzyme isoform AgaB, in 100 mM potassium phosphate buffer, pH 6.5, at 25°C); Geobacillus stearothermophilus [Merceron 2012]
- 205 mM for raffinose (mutant enzyme W336N of isoform AgaA, in 100 mM potassium phosphate buffer, pH 6.5, at 25°C); Geobacillus stearothermophilus [Merceron 2012]
- 21 mM for stachyose (pH 5.0, 40°C); Penicillium canescens [Sinitsyna 2008]
- 24 mM for melibiose; Prunus dulcis [Malhotra 1967]
- 24.1 mM for raffinose; Bacillus sp. (in: Bacteria) [Akiba 1976]
- 25.4 mM for melibiose (at 37°C, pH 8.6); Oryza sativa [Lee 2009]
- 25.9 mM for raffinose; Saccharum officinarum [Chinen 1981]
- 250 mM for raffinose (mutant enzyme W336F of isoform AgaA, in 100 mM potassium phosphate buffer, pH 6.5, at 25°C); Geobacillus stearothermophilus [Merceron 2012]
- 252 mM for raffinose (mutant enzyme W336A of isoform AgaA, in 100 mM potassium phosphate buffer, pH 6.5, at 25°C); Geobacillus stearothermophilus [Merceron 2012]
- 254 mM for melibiose (mutant Q251A, pH 7.4, 30°C); Saccharomyces cerevisiae [Fernandez-Leiro 2010b]
- 26.3 mM for raffinose (alpha-galactosidase III); Aspergillus tamarii [Civas 1984a]
- 27.6 mM for stachyose (pH 4.5, 50°C); Rhizomucor miehei [Katrolia 2012]
- 27.7 mM for raffinose (alpha-galactosidase I); Aspergillus tamarii [Civas 1984b]
- 27.93 mM for raffinose (pH 5, 40°C); Aspergillus terreus [Ferreira 2011]
- 29.4 mM for melibiose (at pH 5.0 and 60°C); Sphingomonas sp. [Zhou 2012]
- 29.5 mM for raffinose (at pH 6.0 and 40°C); Bifidobacterium longum subsp. Longum [Sasaki 2021]
- 3 mM for melibiose (larger form); Cucumis sativus [Smart 1980]
- 3.1 mM for 4-methylumbelliferyl-alpha-D-galactoside (mutant enzyme E66Q, in 0.1 M sodium citrate buffer (pH 4.6) at 37°C); Homo sapiens [Ishii 2007]
- 3.1 mM for 4-nitrophenyl-alpha-D-galactopyranoside (pH 5.5, 37°C); Bispora sp. [Wang 2010]
- 3.2 mM for 4-methylumbelliferyl-alpha-D-galactoside (mutant enzyme M72V, in 0.1 M sodium citrate buffer (pH 4.6) at 37°C); Homo sapiens [Ishii 2007]
- 3.2 mM for p-nitrophenyl alpha-D-galactopyranoside (30°C, pH 5.0); Tenebrio molitor [Grossmann 2001]
- 3.4 mM for 4-methylumbelliferyl alpha-D-galactoside (pH 4.6, mutant enzyme S65A); Homo sapiens [Ishii 2000]
- 3.4 mM for 4-methylumbelliferyl-alpha-D-galactoside (mutant enzyme A156V, in 0.1 M sodium citrate buffer (pH 4.6) at 37°C); Homo sapiens [Ishii 2007]
- 3.4 mM for 4-methylumbelliferyl-alpha-D-galactoside (mutant enzyme I91T, in 0.1 M sodium citrate buffer (pH 4.6) at 37°C); Homo sapiens [Ishii 2007]
- 3.5 mM for 4-methylumbelliferyl alpha-D-galactoside (pH 4.6, mutant enzyme S65T); Homo sapiens [Ishii 2000]
- 3.5 mM for melibiose (smaller form); Cucumis sativus [Smart 1980]
- 3.6 mM for 4-methylumbelliferyl-alpha-D-galactoside (mutant enzyme F113L, in 0.1 M sodium citrate buffer (pH 4.6) at 37°C); Homo sapiens [Ishii 2007]
- 3.65 mM for raffinose; Escherichia coli [Kawamura 1976]
- 3.7 mM for 4-methylumbelliferyl-alpha-D-galactoside (mutant enzyme A97V, in 0.1 M sodium citrate buffer (pH 4.6) at 37°C); Homo sapiens [Ishii 2007]
- 3.7 mM for 4-nitrophenyl-alpha-D-galactopyranoside (mutant A41Y, pH 7.4, 30°C); Saccharomyces cerevisiae [Fernandez-Leiro 2010b]
- 3.7 mM for globopentaose; Homo sapiens [Dean 1979b]
- 3.7 mM for melibiose (alpha-galactosidase I); Aspergillus tamarii [Civas 1984b]
- 3.8 mM for melibiose (alpha-galactosidase II); Aspergillus tamarii [Civas 1984b]
- 3.8 mM for o-nitrophenyl alpha-D-galactoside (alpha-galactosidase II); Aspergillus tamarii [Civas 1984b]
- 3.8 mM for raffinose; Trichoderma reesei [Zeilinger 1993]
- 3.8 mM for raffinose (wild type enzyme isoform AgaA, in 100 mM potassium phosphate buffer, pH 6.5, at 25°C); Geobacillus stearothermophilus [Merceron 2012]
- 3.8 mM for stachyose (30°C, pH 5.0); Tenebrio molitor [Grossmann 2001]
- 3.8 mM for stachyose (alpha-galactosidase II); Solanum lycopersicum [Pressey 1984]
- 30 mM for stachyose (smaller form); Cucumis sativus [Smart 1980]
- 32.8 mM for raffinose (pH 5.0, 55°C, intracellular enzyme); Debaryomyces hansenii [Viana 2009]
- 32.99 mM for raffinose (pH 5, 40°C); Aspergillus terreus [Ferreira 2011]
- 33 mM for melibiose (in 0.1 M McIlvaine buffer (pH 4.8) at 37°C); Rhizopus sp. [Cao 2007]
- 33.3 mM for p-nitrophenyl beta-L-arabinoside; Prunus dulcis [Dey 1972]
- 33.3 mM for stachyose (alpha-galactosidase III); Aspergillus tamarii [Civas 1984a]
- 34 mM for galactomannan with galactose/mannose ratio 1:2.4 (pH 5.0, 50°C); Penicillium canescens [Sinitsyna 2008]
- 35.5 mM for stachyose (alpha-galactosidase I); Aspergillus tamarii [Civas 1984b]
- 36.4 mM for raffinose; Cucurbita pepo [Gaudreault 1983]
- 36.6 mM for raffinose (mutant enzyme W336S of isoform AgaA, in 100 mM potassium phosphate buffer, pH 6.5, at 25°C); Geobacillus stearothermophilus [Merceron 2012]
- 37.4 mM for p-nitrophenyl-beta-L-arabinopyranoside (in 50 mM citric acid-Na2HPO4 buffer (pH 5.0) at 80°C); Saccharolobus solfataricus [Brouns 2006]
- 39.62 mM for raffinose (pH 5.0, 40°C); Tachigali multijuga [Fialho 2008]
- 4 mM for 4-methylumbelliferyl alpha-D-galactoside (pH 4.6, 37°C, mutant M51I); Homo sapiens [Tsukimura 2011]
- 4 mM for raffinose (alpha-galactosidase I); Vicia faba [Dey 1972]
- 4.2 mM for verbascose (at 37°C, pH 8.6); Oryza sativa [Lee 2009]
- 4.3 mM for melibiose; Bifidobacterium breve [Zhao 2008]
- 4.4 mM for raffinose (30°C, pH 5.0); Tenebrio molitor [Grossmann 2001]
- 4.5 mM for 4-methylumbelliferyl alpha-D-galactoside (pH 4.6, 37°C, wild-type); Homo sapiens [Tsukimura 2011]
- 4.5 mM for 4-nitrophenyl-alpha-D-galactopyranoside (wild-type, pH 7.4, 30°C); Saccharomyces cerevisiae [Fernandez-Leiro 2010b]
- 4.5 mM for stachyose; Cucurbita pepo [Gaudreault 1983]
- 4.54 mM for o-cresyl alpha-D-galactoside; Prunus dulcis [Dey 1972]
- 4.6 mM for raffinose (alpha-galactosidase I); Vigna unguiculata [Alani 1989]
- 4.7 mM for p-nitrophenyl alpha-D-galactopyranoside (isoenzyme AgaS-b1); Phlebia radiata [Prendecka 2003]
- 4.7 mM for p-nitrophenyl alpha-D-galactopyranoside (pH 6.0, 70°C); Thermus sp. T2 [Ishiguro 2001]
- 4.72 mM for p-nitrophenyl alpha-D-galactopyranoside (isoenzyme AgaS-m1); Phlebia radiata [Prendecka 2003]
- 4.76 mM for p-cresyl alpha-D-galactoside; Prunus dulcis [Dey 1972]
- 4.76 mM for p-nitrophenyl alpha-D-fucoside (alpha-galactosidase I); Vicia faba [Dey 1972]
- 4.8 mM for raffinose (30°C, pH 5.8); Spodoptera frugiperda [Grossmann 2001]
- 40 mM for raffinose; Lens culinaris [Dey 1994]
- 44 mM for galactomannan with galactose/mannose ratio 1:1.72 (pH 5.0, 50°C); Penicillium canescens [Sinitsyna 2008]
- 45 mM for melibiose (alpha-galactosidase II); Geobacillus stearothermophilus [Pederson 1980]
- 47.9 mM for raffinose (pH 4.5, 50°C); Rhizomucor miehei [Katrolia 2012]
- 48.8 mM for stachyose (pH 5.0, 40°C); Tachigali multijuga [Fialho 2008]
- 5 mM for phenyl alpha-D-galactoside; Prunus dulcis [Dey 1972]
- 5 mM for raffinose (alpha-galactosidase II); Vicia faba [Dey 1972]
- 5 mM for raffinose (alpha-galactosidase II1); Vigna unguiculata [Alani 1989]
- 5 mM for raffinose (smaller form); Cucumis sativus [Smart 1980]
- 5.26 mM for stachyose (alpha-galactosidase II); Vicia faba [Dey 1972]
- 5.3 mM for methyl alpha-D-galactoside (alpha-galactosidase I); Solanum lycopersicum [Pressey 1984]
- 5.3 mM for p-nitrophenyl alpha-D-galactoside (alpha-galactosidase II1); Vigna unguiculata [Alani 1989]
- 5.32 mM for raffinose (pH 7, 98°C); Thermotoga neapolitana [Miller 2001]
- 5.34 mM for raffinose (enzyme form P2); Glycine max [Guimaraes 2001]
- 5.37 mM for melibiose (pH 5.0, 40°C); Tachigali multijuga [Fialho 2008]
- 5.53 mM for melibiose (enzyme form P2); Glycine max [Guimaraes 2001]
- 5.8 mM for 4-methylumbelliferyl-alpha-D-galactoside (mutant enzyme R112H, in 0.1 M sodium citrate buffer (pH 4.6) at 37°C); Homo sapiens [Ishii 2007]
- 5.8 mM for melibiose (mutant A41Y, pH 7.4, 30°C); Saccharomyces cerevisiae [Fernandez-Leiro 2010b]
- 5.88 mM for n-propyl alpha-D-galactoside (alpha-galactosidase II); Vicia faba [Dey 1972]
- 5.88 mM for p-nitrophenyl alpha-D-fucoside (alpha-galactosidase II); Vicia faba [Dey 1972]
- 5.9 mM for raffinose (alpha-galactosidase II); Bacteroides ovatus [Gheradini 1985]
- 54.1 mM for raffinose (wild-type, pH 7.4, 30°C); Saccharomyces cerevisiae [Fernandez-Leiro 2010b]
- 54.26 mM for raffinose (37°C); Fusarium sp. [Cao 2009a]
- 54.74 mM for stachyose (pH 5, 40°C); Aspergillus terreus [Ferreira 2011]
- 6 mM for melibiose; Saccharomyces pastorianus [Lazo 1978]
- 6 mM for p-nitrophenyl alpha-D-galactoside; Saccharomyces pastorianus [Lazo 1978]
- 6.13 mM for n-propyl alpha-D-galactoside (alpha-galactosidase I); Vicia faba [Dey 1972]
- 6.25 mM for ethyl alpha-D-galactoside; Prunus dulcis [Dey 1972]
- 6.25 mM for n-propyl alpha-D-galactoside; Prunus dulcis [Dey 1972]
- 6.3 mM for melibiose (30°C, pH 5.0); Tenebrio molitor [Grossmann 2001]
- 6.5 mM for raffinose (larger form); Cucumis sativus [Smart 1980]
- 6.7-9.3 mM for p-nitrophenyl-alpha-galactoside; Homo sapiens [Rietra 1972]
- 6.8 mM for 4-methylumbelliferyl alpha-D-galactopyranoside; Homo sapiens [Dean 1979c]
- 6.8 mM for 4-methylumbelliferyl alpha-D-galactopyranoside (alpha-galactosidase B); Homo sapiens [Dean 1979b]
- 6.9 mM for planteose; Stachys affinis [Ueno 1980]
- 7.13 mM for methyl alpha-D-galactoside (alpha-galactosidase I); Vicia faba [Dey 1972]
- 7.2 mM for stachyose (30°C, pH 5.8); Spodoptera frugiperda [Grossmann 2001]
- 7.39 mM for melibiose (pH 5, 40°C); Aspergillus terreus [Ferreira 2011]
- 7.5 mM for stachyose (alpha-galactosidase I); Vicia faba [Dey 1972]
- 7.59 mM for p-nitrophenyl alpha-D-galactopyranoside (isoenzyme AgaS-m3); Phlebia radiata [Prendecka 2003]
- 7.8 mM for stachyose (at 37°C, pH 8.6); Oryza sativa [Lee 2009]
- 7.9 mM for melibiose; Bacillus sp. (in: Bacteria) [Akiba 1976]
- 7.9 mM for p-nitrophenyl alpha-D-galactopyranoside (isoenzyme AgaS-b3); Phlebia radiata [Prendecka 2003]
- 71.4 mM for raffinose (alpha-galactosidase II); Aspergillus tamarii [Civas 1984b]
- 72 mM for stachyose (alpha-galactosidase II); Aspergillus tamarii [Civas 1984b]
- 8 mM for ethyl alpha-D-galactoside (alpha-galactosidase II); Vicia faba [Dey 1972]
- 8.23 mM for stachyose (37°C); Fusarium sp. [Cao 2009a]
- 8.33 mM for m-chlorophenyl alpha-D-galactoside; Prunus dulcis [Dey 1972]
- 8.33 mM for m-cresyl alpha-D-galactoside; Prunus dulcis [Dey 1972]
- 8.4 mM for methyl alpha-D-galactoside (alpha-galactosidase II); Solanum lycopersicum [Pressey 1984]
- 8.5 mM for stachyose (alpha-galactosidase I); Bacteroides ovatus [Gheradini 1985]
- 8.7 mM for 4-nitrophenyl alpha-D-galactopyranoside (mutant enzyme W336S of isoform AgaA, in 100 mM potassium phosphate buffer, pH 6.5, at 25°C); Geobacillus stearothermophilus [Merceron 2012]
- 8.8 mM for o-nitrophenyl alpha-D-fucopyranoside; Homo sapiens [Dean 1979c]
- 8.93 mM for ethyl alpha-D-galactoside (alpha-galactosidase I); Vicia faba [Dey 1972]
- 80 mM for raffinose; Arachis hypogaea [Bryant 2001]
- 87.9 mM for raffinose (mutant A41Y, pH 7.4, 30°C); Saccharomyces cerevisiae [Fernandez-Leiro 2010b]
- 9.1 mM for globotriose; Homo sapiens [Dean 1979b]
- 9.13 mM for stachyose (immobilized enzyme, at pH 5.0 and 40°C); Debaryomyces hansenii [Baffa Junior 2018]
- 98.1 mM for raffinose (alpha-galactosidase I); Bacteroides ovatus [Gheradini 1985]

References:
[Kusiak 1978a] Kusiak, J.W.; Quirk, J.M.; Brady, R.O. Ceramide trihexosidase from human placenta (1978), Methods Enzymol., 50, 533-537.
[Rietra 1972] Rietra, P.J.G.M.; Tager, J.M.; Borst, P. Detection and properties of an acid alpha-galactosidase (ceramidetrihexosidase) in normal human urine (1972), Biochim. Biophys. Acta, 279, 436-445.
[Dey 1972] Dey, P.M.; Pridham, J.B. Biochemistry of alpha-galactosidases (1972), Adv. Enzymol. Relat. Areas Mol. Biol., 36, 91-130.
[Courtois 1966] Courtois, J.E.; Petek, F. alpha-Galactosidase from coffee beans (1966), Methods Enzymol., 8, 565-571.
[Alani 1989] Alani, S.R.; Smith, D.M.; Markakis, P. alpha-Galactosidases of Vigna unguiculata (1989), Phytochemistry, 28, 2047-2051.
[Gheradini 1985] Gheradini, F.; Babcock, M.; Salyers, A.A. Purification and characterization of two alpha-galactosidases associated with catabolism of guar gum and other alpha-galactosides by Bacteroides ovatus (1985), J. Bacteriol., 161, 500-506.
[Ohtakara 1984] Ohtakara, A.; Mitsutomi, M.; Uchida, Y. Purification and enzymatic properties of alpha-galactosidase from Pycnoporus cinnabarinus (1984), Agric. Biol. Chem., 48, 1319-1327.
[Civas 1984a] Civas, A.; Eberhard, R.; Le Dizet, P.; Petek, F. Glycosidases induced in Aspergillus tamarii. Secreted alpha-D-galactosidase and beta-D-mannase (1984), Biochem. J., 219, 857-863.
[Civas 1984b] Civas, A.; Eberhard, R.; Le Dizet, P.; Petek, F. Glycosidases induced in Aspergillus tamarii. Mycelial alpha-D-galactosidass (1984), Biochem. J., 219, 849-855.
[Pressey 1984] Pressey, R. Tomato alpha-Galactosidases: conversion of human type B erythrocytes to type O (1984), Phytochemistry, 23, 55-58.
[Gaudreault 1983] Gaudreault, P.R.; Webb, J.A. Partial purification and properties of an alkaline alpha-galactosidase from mature leaves of Cucurbita pepo (1983), Plant Physiol., 71, 662-668.
[Chinen 1981] Chinen, I.; Nakamura, T.; Fukuda, N. Purification and properties of alpha-galactosidase from immature stalks of Saccharum officinarum (sugar cane) (1981), J. Biochem., 90, 1453-1461.
[Ueno 1980] Ueno, Y.; Ikami, T.; Yamauchi, R.; Kato, K. Purification and some properties of alpha-galactosidase from tubers of Stachys affinis (1980), Agric. Biol. Chem., 44, 2623-2629.
[Smart 1980] Smart, E.L.; Pharr, D.M. Characterization of alpha-Galactosidas from cucumber leaves (1980), Plant Physiol., 66, 731-734.
[Pederson 1980] Pederson, D.M.; Goodman, R. Isozymes of alpha-Galactosidas from Bacillus stearothermophilus (1980), Can. J. Microbiol., 26, 978-984.
[Dean 1979a] Dean, K.J.; Sweeley, C.C. Studies on human liver alpha-galactosidase. I Purification of alpha-Galactosidas A and its enzymatic properties with glycolipid and oligosaccharide substrates (1979), J. Biol. Chem., 254, 9994-10000.
[Dean 1979b] Dean, K.J.; Sweeley, C.C. Studies on human liver alpha-galactosidase. II Purification and enzymatic properties of alpha-Galactosidas B (alpha-N-acetylgalactosaminidase) (1979), J. Biol. Chem., 254, 10001-10005.
[Dean 1979c] Dean, K.J.; Sweeley, C.C. Studies on human liver alpha-galactosidases. III. Partial characterization of carbohydrate-binding specificities (1979), J. Biol. Chem., 254, 10006-10010.
[Lazo 1978] Lazo, P.S.; Ochoa, A.G.; Gascon, S. alpha-Galactosidase (melibiase) from Saccharomyces carlsbergensis: structural and kinetic properties (1978), Arch. Biochem. Biophys., 191, 316-324.
[Akiba 1976] Akiba, T.; Horikoshi, K. Properties of alpha-galactosidases of alkalophilic bacteria (1976), Agric. Biol. Chem., 40, 1851-1855.
[Kawamura 1976] Kawamura, S.; Kasai, T.; Tanusi, S. Purification ans properties of alpha-galactosidase from Escherichia coli subsp. communior IAM 1272 (1976), Agric. Biol. Chem., 40, 641-648.
[Dey 1994] Dey, P.M.; Wallenfels, K. Isolation and characterization of alpha-Galactosidas from Lens esculanta (1994), Eur. J. Biochem., 50, 107-112.
[Malhotra 1967] Malhotra, O.P.; Dey.P.M. Purification and physical properties of sweet almond alpha Galactosidas (1967), Biochem. J., 103, 508-513.
[Dhar 1994] Dhar, M.; Mitra, M.; Hata, J.; Butnariu, O.; Smith, D. Purification and characterization of Phaseolus vulgaris alpha-D-galactosidasr isozymes (1994), Biochem. Mol. Biol. Int., 34, 1055-1062.
[Fridjonsson 1999] Fridjonsson, O.; Watzlawick, H.; Gehweiler, A.; Mattes, R. Thermostable alpha-Galactosidas from Bacillus stearothermophilus NUB3621: cloning, sequencing and characterization (1999), FEMS Microbiol. Lett., 176, 147-153.
[Zeilinger 1993] Zeilinger, S.; Kristufek, D.; Arisan-Atac, I.; Hodits, R.; Kubicek, C.P. Conditions of formation, purification, and characterization of an alpha-galactosidase of Trichoderma reesei RUT C-30 (1993), Appl. Biochem. Biotechnol., 59, 1347-1353.
[Liebl 1998] Liebl, W.; Wagner, B.; Schellhase, J. Properties of an alpha-Galactosidas, and structure of its gene galA, within an alpha- and beta-galactoside utilization gene cluster of the hyperthermophilic bacterium Thermotoga maritima (1998), Syst. Appl. Microbiol., 21, 1-11.
[Nadkarni 1992] Nadkarni, M.A.; Nair, C.K.K.; Pandey, N.V.; Pradhan, D.S. Characterization of alpha-galactosidase from Corynebacterium muresepticum and mechanism of its induction (1992), J. Gen. Appl. Microbiol., 38, 23-34.
[Prendecka 2003] Prendecka, M.; Szyjka, K.; Rogalski, J. Purification and properties of alpha-galactosidase isozymes from Phlebia radiata (2003), Acta Microbiol. Pol., 52, 25-33.
[Ishiguro 2001] Ishiguro, M.; Kaneko, S.; Kuno, A.; Koyama, Y.; Yoshida, S.; Park, G.G.; Sakakibara, Y.; Kusakabe, I.; Kobayashi, H. Purification and characterization of the recombinant Thermus sp. strain T2 alpha-galactosidase expressed in Escherichia coli (2001), Appl. Environ. Microbiol., 67, 1601-1606.
[Ishii 2000] Ishii, S.; Suzuki, Y.; Fan, J.Q. Role of Ser-65 in the activity of alpha-galactosidase A: characterization of a point mutation (S65T) detected in a patient with Fabry disease (2000), Arch. Biochem. Biophys., 377, 228-233.
[Kase 2000] Kase, R.; Bierfreund, U.; Klein, A.; Kolter, T.; Utsumi, K.; Itoh, K.; Sandhoff, K.; Sakuraba, H. Characterization of two alpha-galactosidase mutants (Q279E and R301Q) found in an atypical variant of fabry disease (2000), Biochim. Biophys. Acta, 1501, 227-235.
[Puchart 2000] Puchart, V.; Vrsanska, M.; Bhat, M.K.; Biely, P. Purification and characterization of alpha-galactosidase from a thermophilic fungus Thermomyces lanuginosus (2000), Biochim. Biophys. Acta, 1524, 27-37.
[Xiao 2000] Xiao, M.; Tanaka, K.; Quian, X.M.; Yamamoto, K.; Kumagai, H. High-yield production and characterization of alpha-galactosidase from Bifidobacterium breve grown on raffinose (2000), Biotechnol. Lett., 22, 747-751.
[Ozsoy 2003] Ozsoy, N.; Berkkan, H. Production and characterization of alpha-galactosidase from Aspergillus flavipes (2003), Cell Biochem. Funct., 21, 387-389.
[Grossmann 2001] Grossmann, G.A.; Terra, W.R. alpha-Galactosidases from the larval midgut of Tenebrio molitor (coleoptera) and Spodoptera frugiperda (lepidoptera) (2001), Comp. Biochem. Physiol. B, 128, 109-122.
[Bryant 2001] Bryant, R.J.; Rao, D.R. Purification and characterization of alpha-galactosidase from peanuts (2001), J. Food Biochem., 25, 139-156.
[Miller 2001] Miller, E.S.; Parker, K.N.; Liebl, W.; Lam, D.; Callem, W.; Snead, M.A.; mathur, E.J.; Short, J.M.; Kelly, R.M. alpha-D-Galactosidases from Thermotoga species (2001), Methods Enzymol., 330, 246-260.
[Guimaraes 2001] Guimaraes, V.M.; Tavares de Rezende, S.; Moreira, M.A.; Goncalves de Barros, E.; Felix, C.R. Characterization of alpha-galactosidases from germinating soybean seed and their use for hydrolysis of oligosaccharides (2001), Phytochemistry, 58, 67-73.
[Ishii 2007] Ishii, S.; Chang, H.H.; Kawasaki, K.; Yasuda, K.; Wu, H.L.; Garman, S.C.; Fan, J.Q. Mutant alpha-galactosidase A enzymes identified in Fabry disease patients with residual enzyme activity: biochemical characterization and restoration of normal intracellular processing by 1-deoxygalactonojirimycin (2007), Biochem. J., 406, 285-295.
[Rezessy-Szabo 2007a] Rezessy-Szabo, J.M.; Nguyen, Q.D.; Hoschke, A.; Braet, C.; Hajos, G.; Claeyssens, M. A novel thermostable alpha -galactosidase from the thermophilic fungus Thermomyces lanuginosus CBS 395.62/b: Purification and characterization (2007), Biochim. Biophys. Acta, 1770, 55-62.
[Cao 2007] Cao, Y.; Yang, P.; Shi, P.; Wang, Y.; Luo, H.; Meng, K.; Zhang, Z.; Wu, N.; Yao, B.; Fan, Y. Purification and characterization of a novel protease-resistant alpha-galactosidase from Rhizopus sp. F78 ACCC 30795 (2007), Enzyme Microb. Technol., 41, 835-841.
[Brouns 2006] Brouns, S.J.; Smits, N.; Wu, H.; Snijders, A.P; Wright, P.C.; de Vos, W.M.; van der Oost, J. Identification of a novel alpha-galactosidase from the hyperthermophilic archaeon Sulfolobus solfataricus. (2006), J. Bacteriol., 188, 2392-2399.
[Cao 2009a] Cao, Y.; Wang, Y.; Meng, K.; Bai, Y.; Shi, P.; Luo, H.; Yang, P.; Zhou, Z.; Zhang, Z.; Yao, B. A novel protease-resistant alpha-galactosidase with high hydrolytic activity from Gibberella sp. F75: gene cloning, expression, and enzymatic characterization (2009), Appl. Microbiol. Biotechnol., 83, 875-884.
[Sinitsyna 2008] Sinitsyna, O.A.; Fedorova, E.A.; Vakar, I.M.; Kondratieva, E.G.; Rozhkova, A.M.; Sokolova, L.M.; Bubnova, T.M.; Okunev, O.N.; Chulkin, A.M.; Vinetsky, Y.P.; Sinitsyn, A.P. Isolation and characterization of extracellular alpha-galactosidases from Penicillium canescens (2008), Biochemistry (Moscow), 73, 97-106.
[Zhao 2008] Zhao, H.; Lu, L.; Xiao, M.; Wang, Q.; Lu, Y.; Liu, C.; Wang, P.; Kumagai, H.; Yamamoto, K. Cloning and characterization of a novel alpha-galactosidase from Bifidobacterium breve 203 capable of synthesizing Gal-alpha-1,4 linkage (2008), FEMS Microbiol. Lett., 285, 278-283.
[Viana 2009] Viana, P.A.; de Rezende, S.T.; Passos, F.M.; Oliveira, J.S.; Teixeira, K.N.; Santos, A.M.; Bemquerer, M.P.; Rosa, J.C.; Santoro, M.M.; Guimaraes, V.M. Debaryomyces hansenii UFV-1 intracellular alpha-galactosidase characterization and comparative studies with the extracellular enzyme (2009), J. Agric. Food Chem., 57, 2515-2522.
[Fialho 2008] Fialho, L.d.S.; Guimaraes, V.M.; Callegari, C.M.; Reis, A.P.; Barbosa, D.S.; Borges, E.E.; Moreira, M.A.; de Rezende, S.T. Characterization and biotechnological application of an acid alpha-galactosidase from Tachigali multijuga Benth. seeds (2008), Phytochemistry, 69, 2579-2585.
[Lee 2009] Lee, R.H.; Hsu, J.H.; Huang, H.J.; Lo, S.F.; Chen, S.C. Alkaline alpha-galactosidase degrades thylakoid membranes in the chloroplast during leaf senescence in rice (2009), New Phytol., 184, 596-606.
[Ferreira 2011] Ferreira, J.G.; Reis, A.P.; Guimaraes, V.M.; Falkoski, D.L.; Fialho, L.d.a..S.; de Rezende, S.T. Purification and characterization of Aspergillus terreus alpha-galactosidases and their use for hydrolysis of soymilk oligosaccharides (2011), Appl. Biochem. Biotechnol., 164, 1111-1125.
[Zhou 2010] Zhou, J.; Shi, P.; Huang, H.; Cao, Y.; Meng, K.; Yang, P.; Zhang, R.; Chen, X.; Yao, B. A new beta-galactosidase from symbiotic Flavobacterium sp. TN17 reveals four residues essential for beta-galactosidase activity of gastrointestinal bacteria (2010), Appl. Microbiol. Biotechnol., 88, 1297-1309.
[Wang 2010] Wang, H.; Luo, H.; Li, J.; Bai, Y.; Huang, H.; Shi, P.; Fan, Y.; Yao, B. An alpha-galactosidase from an acidophilic Bispora sp. MEY-1 strain acts synergistically with beta-mannanase (2010), Biores. Technol., 101, 8376-8382.
[Nakai 2010] Nakai, H.; Baumann, M.J.; Petersen, B.O.; Westphal, Y.; Hachem, M.A.; Dilokpimol, A.; Duus, J.?.; Schols, H.A.; Svensson, B. Aspergillus nidulans alpha-galactosidase of glycoside hydrolase family 36 catalyses the formation of alpha-galacto-oligosaccharides by transglycosylation (2010), FEBS J., 277, 3538-3551.
[Fernandez-Leiro 2010b] Fernandez-Leiro, R.; Pereira-Rodriguez, A.; Cerdan, M.E.; Becerra, M.; Sanz-Aparicio, J. Structural analysis of Saccharomyces cerevisiae alpha-galactosidase and its complexes with natural substrates reveals new insights into substrate specificity of GH27 glycosidases (2010), J. Biol. Chem., 285, 28020-28033.
[Tsukimura 2011] Tsukimura, T.; Chiba, Y.; Ohno, K.; Saito, S.; Tajima, Y.; Sakuraba, H. Molecular mechanism for stabilization of a mutant alpha-galactosidase A involving M51I amino acid substitution by imino sugars (2011), Mol. Genet. Metab., 103, 26-32.
[Peters 2010] Peters, S.; Egert, A.; Stieger, B.; Keller, F. Functional identification of Arabidopsis ATSIP2 (At3g57520) as an alkaline alpha-galactosidase with a substrate specificity for raffinose and an apparent sink-specific expression pattern (2010), Plant Cell Physiol., 51, 1815-1819.
[Zhou 2012] Zhou, J.; Dong, Y.; Li, J.; Zhang, R.; Tang, X.; Mu, Y.; Xu, B.; Wu, Q.; Huang, Z. Cloning, heterologous expression, and characterization of novel protease-resistant alpha-galactosidase from new Sphingomonas strain (2012), J. Microbiol. Biotechnol., 22, 1532-1539.
[Merceron 2012] Merceron, R.; Foucault, M.; Haser, R.; Mattes, R.; Watzlawick, H.; Gouet, P. The molecular mechanism of thermostable beta-galactosidases AgaA and AgaB explained by X-ray crystallography and mutational studies (2012), J. Biol. Chem., 287, 39642-39652.
[Rezessy-Szabo 2007b] Rezessy-Szabo, J.M.; Nguyen, Q.D.; Hoschke, A.; Braet, C.; Hajos, G.; Claeyssens, M. A novel thermostable alpha-galactosidase from the thermophilic fungus Thermomyces lanuginosus CBS 395.62/b purification and characterization (2007), Biochim. Biophys. Acta, 1770, 55-62 .
[Katrolia 2012] Katrolia, P.; Jia, H.; Yan, Q.; Song, S.; Jiang, Z.; Xu, H. Characterization of a protease-resistant alpha-galactosidase from the thermophilic fungus Rhizomucor miehei and its application in removal of raffinose family oligosaccharides (2012), Biores. Technol., 110, 578-586 .
[Baffa Junior 2018] Baffa Junior, J.; Viana, P.; de Rezende, S.; Soares, N.; Guimaraes, V. Immobilization of an alpha-galactosidase from Debaryomyces hansenni UFV-1 in cellulose film and its application in oligosaccharides hydrolysis (2018), Food Bioprod. Process., 111, 30-36 .
[Sasaki 2021] Sasaki, Y.; Uchimura, Y.; Kitahara, K.; Fujita, K. Characterization of a GH36 alph-D-galactosidase associated with assimilation of gum arabic in Bifidobacterium longum subsp. longum JCM7052 (2021), J. Appl. Glycosci., 68, 47-52 .